usp15 (ZFIN:ZDB-GENE-100210-1)
Organism: Danio rerio
Type: Gene Ontology causal activity model

Annotated activities:
- usp15 acts causally upstream of or within dorsal/ventral pattern formation [mutant phenotype: PMID 20040115]
- usp15 acts causally upstream of or within cranial skeletal system development [mutant phenotype: PMID 28450118]